Organism: Anoxybacillus flavithermus WK1
Source: RegPrecise 3
Regulator type: RNA regulatory element
Size: 16 genes in 5 operons
Method: comparative genomics reconstruction; positions are relative to the first gene's start codon

Regulated operons:
Operon pbuG
  Element: GAAATAAATAGAGGA... at -90 (score 92.8)
  pbuG (Aflv_0226): Hypoxanthine/guanine permease PbuG
Operon purE-purK-purB-purC-purS-purQ-purL-purF-purM-purN-purH-purD
  Element: TGAATACATGATTGA... at -208 (score 94.3)
  purE (Aflv_0228): Phosphoribosylaminoimidazole carboxylase catalytic subunit (EC 4.1.1.21)
  purK (Aflv_0229): Phosphoribosylaminoimidazole carboxylase ATPase subunit (EC 4.1.1.21)
  purB (Aflv_0230): Adenylosuccinate lyase (EC 4.3.2.2)
  purC (Aflv_0231): Phosphoribosylaminoimidazole-succinocarboxamide synthase (EC 6.3.2.6)
  purS (Aflv_0232): Phosphoribosylformylglycinamidine synthase, PurS subunit (EC 6.3.5.3)
  purQ (Aflv_0233): Phosphoribosylformylglycinamidine synthase, glutamine amidotransferase subunit (EC 6.3.5.3)
  purL (Aflv_0234): Phosphoribosylformylglycinamidine synthase, synthetase subunit (EC 6.3.5.3)
  purF (Aflv_0235): Amidophosphoribosyltransferase (EC 2.4.2.14)
  purM (Aflv_0236): Phosphoribosylformylglycinamidine cyclo-ligase (EC 6.3.3.1)
  purN (Aflv_0237): Phosphoribosylglycinamide formyltransferase (EC 2.1.2.2)
  purH (Aflv_0238): IMP cyclohydrolase (EC 3.5.4.10) / Phosphoribosylaminoimidazolecarboxamide formyltransferase (EC 2.1.2.3)
  purD (Aflv_0239): Phosphoribosylamine--glycine ligase (EC 6.3.4.13)
Operon guaA
  Element: AAATTTAAGATGCGC... at -181 (score 86.4)
  guaA (Aflv_0225): GMP synthase [glutamine-hydrolyzing] (EC 6.3.5.2)
Operon yczH
  Element: TATTTTAATAAAAAC... at -375 (score 92.7)
  yczH (Aflv_2212): Dienelactone hydrolase family protein
Operon adeC
  Element: AAAAAATTTTCAAAA... at -126 (score 94.3)
  adeC (Aflv_0257): Adenine deaminase (EC 3.5.4.2)

Regulon: Purine regulon
Biological process: Purine metabolism
Effector: Adenine; Guanine
Regulator family: RF00167
Regulog: Purine - Bacillales
